Plasma Exosomes Transfer miR-885-3p Targeting the AKT/NFKB Signaling Pathway to Improve the Sensitivity of Intravenous Glucocorticoid Therapy Against Graves Ophthalmopathy
Plasma Exosomes Transfer miR-885-3p Targeting the AKT/NFκB Signaling Pathway to Improve the Sensitivity of Intravenous Glucocorticoid Therapy Against Graves Ophthalmopathy. Jingxue Sun, et al. Front Immunol. 2022;13:819680. PMC8900193, F6

Mechanism pattern of exosome mir-885-3p improving the glucocorticoid sensitivity of OFs.

Text mining of the figure suggests these Homo sapiens genes: SI, AKT1, NFKB2, ICAM1
